Ortholog: Kyanoviridae glycosyltransferase
KEGG ortholog K26649

## Functional classification
- KEGG Orthology (KO) > Not Included in Pathway or Brite > Unclassified: genetic information processing > Viral proteins
